TGFB inhibitor RepSox suppresses osteosarcoma via the JNK/Smad3 signaling pathway
TGF-β inhibitor RepSox suppresses osteosarcoma via the JNK/Smad3 signaling pathway. Dengwei He, et al. Int J Oncol. 2021 Nov;59(5):84. PMC8460063, F6

Schematic representation of how RepSox induces cell cycle arrest and apoptosis and inhibits epithelial-mesenchymal transition in osteosarcoma cells. EMT, epithelial-mesenchymal transition; TGF-β, transforming growth factor-β.
